# NKX3-1 (NK3 homeobox 1)

Organism: Homo sapiens
Source: TRRUST v2
Content: regulatory links found by sentence-based text mining and checked by hand

Activated targets (1):
- ACTG2 (actin gamma 2, smooth muscle): PMID 19797053

Repressed targets (4):
- IGF1R (insulin like growth factor 1 receptor): PMID 22179513
- CCND1 (cyclin D1): PMID 22179513
- FOS (Fos proto-oncogene, AP-1 transcription factor subunit): PMID 22179513
- AR (androgen receptor): PMID 16697957

Targets, direction not stated (5):
- ESR1 (estrogen receptor 1): PMID 18794125
- KLK3 (kallikrein related peptidase 3): PMID 17483333
- SIX6 (SIX homeobox 6): PMID 22848398
- TMPRSS2 (transmembrane serine protease 2): PMID 24418414
- VEGFA (vascular endothelial growth factor A): PMID 18974119
